A glycan

[Properties]
* Mass: 2637.4 (Cer)
* Composition: (Gal)9 (Glc)1 (GlcNAc)5 (Cer)1

Name of this glycan: (Gal)9 (Glc)1 (GlcNAc)5 (Cer)1
KEGG glycan G08074

[Cross-references]
* CCSD
* GlyTouCan: G87292PO
* JCGGDB: JCGG-STR027084
